Dimethylallyl diphosphate biosynthesis in Synechococcus elongatus (strain ATCC 33912 / PCC 7942 / FACHB-805) (Anacystis nidulans R2)

Class: Isoprenoid biosynthesis

Sub-pathway: dimethylallyl diphosphate from (2E)-4-hydroxy-3-methylbutenyl diphosphate
Step 1 of 1: 4-hydroxy-3-methylbut-2-enyl diphosphate reductase, gene ispH (Synpcc7942_0073), UniProt Q31S64, EC 1.17.7.4
  isopentenyl diphosphate + 2 oxidized [2Fe-2S]-[ferredoxin] + H2O = (2E)-4-hydroxy-3-methylbut-2-enyl diphosphate + 2 reduced [2Fe-2S]-[ferredoxin] + 2 H(+) [RHEA:24488]
  dimethylallyl diphosphate + 2 oxidized [2Fe-2S]-[ferredoxin] + H2O = (2E)-4-hydroxy-3-methylbut-2-enyl diphosphate + 2 reduced [2Fe-2S]-[ferredoxin] + 2 H(+) [RHEA:24825]
  Cofactors: [4Fe-4S] cluster
  Function: Catalyzes the conversion of 1-hydroxy-2-methyl-2-(E)-butenyl 4-diphosphate (HMBPP) into a mixture of isopentenyl diphosphate (IPP) and dimethylallyl diphosphate (DMAPP). Acts in the terminal step of the DOXP/MEP pathway for isoprenoid precursor biosynthesis.
  Evidence for the pathway: by sequence model
